MNXR182464: naringenin 3',5'-hydroxylase

Reaction: 2 H(+) (MNXM1) + 2 O2 (MNXM735438) + naringenin (MNXM738153) + 2 NADPH (MNXM738702) = 2 NADP(+) (MNXM5) + (2S)-dihydrotricetin (MNXM739729) + 2 H2O (WATER)
Mass and charge balanced.
Compounds:
- H(+) (MNXM1; mnx:PROTON), H, charge 1, SMILES [H+]
- O2 (MNXM735438; chebi:15379), O2, charge 0, SMILES O=O
- naringenin (MNXM738153; chebi:50202), C15H12O5, charge 0, SMILES O=C1CC(C2=CC=C(O)C=C2)OC2=CC(O)=CC(O)=C12
- NADPH (MNXM738702; chebi:57783), C21H26N7O17P3, charge -4, SMILES NC(=O)C1=CN([C@@H]2O[C@H](COP(=O)([O-])OP(=O)([O-])OC[C@H]3O[C@@H](N4C=NC5=C4N=CN=C5N)[C@H](OP(=O)([O-])[O-])[C@@H]3O)[C@@H](O)[C@H]2O)C=CC1
- NADP(+) (MNXM5; chebi:58349), C21H25N7O17P3, charge -3, SMILES NC(=O)C1=CC=C[N+]([C@@H]2O[C@H](COP(=O)([O-])OP(=O)([O-])OC[C@H]3O[C@@H](N4C=NC5=C4N=CN=C5N)[C@H](OP(=O)([O-])[O-])[C@@H]3O)[C@@H](O)[C@H]2O)=C1
- (2S)-dihydrotricetin (MNXM739729; chebi:48026), C15H12O7, charge 0, SMILES O=C1C[C@@H](C2=CC(O)=C(O)C(O)=C2)OC2=C1C(O)=CC(O)=C2
- H2O (WATER; mnx:WATER), H2O, charge 0, SMILES [H]O[H]
EC numbers: 1.14.13.88 (Transferred entry: 1.14.14.81)

The same reaction in each source database:
- ModelSEED rxn37759 (naringenin 3',5'-hydroxylase; RXN-13717.c): 2 NADPH + 2 O2 + 2 H+ + Naringenin = 2 H2O + 2 NADP + Dihydrotricetin
